Thiamine diphosphate biosynthesis in Aeromonas hydrophila subsp. hydrophila (strain ATCC 7966 / DSM 30187 / BCRC 13018 / CCUG 14551 / JCM 1027 / KCTC 2358 / NCIMB 9240 / NCTC 8049)

Class: Cofactor biosynthesis

Member: tRNA sulfurtransferase, gene thiI (AHA_1695), UniProt A0KIY0, EC 2.8.1.4
  [ThiI sulfur-carrier protein]-S-sulfanyl-L-cysteine + a uridine in tRNA + 2 reduced [2Fe-2S]-[ferredoxin] + ATP + H(+) = [ThiI sulfur-carrier protein]-L-cysteine + a 4-thiouridine in tRNA + 2 oxidized [2Fe-2S]-[ferredoxin] + AMP + diphosphate [RHEA:24176]
  [ThiS sulfur-carrier protein]-C-terminal Gly-Gly-AMP + S-sulfanyl-L-cysteinyl-[cysteine desulfurase] + AH2 = [ThiS sulfur-carrier protein]-C-terminal-Gly-aminoethanethioate + L-cysteinyl-[cysteine desulfurase] + A + AMP + 2 H(+) [RHEA:43340]
  Location: Cytoplasm
  Function: Catalyzes the ATP-dependent transfer of a sulfur to tRNA to produce 4-thiouridine in position 8 of tRNAs, which functions as a near-UV photosensor. Also catalyzes the transfer of sulfur to the sulfur carrier protein ThiS, forming ThiS-thiocarboxylate. This is a step in the synthesis of thiazole, in the thiamine biosynthesis pathway. The sulfur is donated as persulfide by IscS.
  Evidence for the pathway: by sequence model
